Organism: Mus musculus

Ligands in cell-cell communication lists:
- Il16 (Pro-interleukin-16): listed by Baccin 2020, Cain 2020, CellTalkDB, LIANA mouse consensus, NicheNet v1, OmniPath ligrecextra, Skelly 2018, Yuzwa 2016; predicted; Interleukin; secreted ligand; curators' verdict: not expressed; PMID 10479680
- Hras (GTPase HRas): listed by Cain 2020, CellTalkDB, OmniPath ligrecextra, Skelly 2018; PMID 10862698
- Hspa1a (Heat shock 70 kDa protein 1A): listed by Cain 2020, LIANA mouse consensus, OmniPath ligrecextra; PMID 32196115, 10862698
- Cdh2 (Cadherin-2): listed by NicheNet v1; predicted
- D-Serine: listed by MEBOCOST; metabolite receptor
- Glu (made or released through Gls+Slc17a6+Slc17a7+Slc17a8): listed by NeuronChatDB; Neurotransmitter
- Glycine: listed by MEBOCOST; metabolite receptor
- Hspa1b (Heat shock 70 kDa protein 1B): listed by OmniPath ligrecextra; PMID 32196115, 10862698
- L-Aspartic acid: listed by MEBOCOST; metabolite receptor
- L-Glutamic acid: listed by MEBOCOST; metabolite receptor

Receptor: Grin2d
Protein name: Glutamate receptor ionotropic, NMDA 2D